# carboxylic acid:CoA ligase (GDP-forming)
KEGG reaction R00394

[Equation]
GTP + Carboxylate + CoA <=> GDP + Orthophosphate + Acyl-CoA

[Compounds]
- Orthophosphate (C00009, H3PO4)
- CoA (C00010, C21H36N7O16P3S)
- GDP (C00035, C10H15N5O11P2)
- Acyl-CoA (C00040, C22H35N7O17P3SR)
- GTP (C00044, C10H16N5O14P3)
- Carboxylate (C00060, CO2R)

[Substrate-product pairs]
- GDP / GTP (RC00002)
- CoA / Acyl-CoA (RC00004)
- Acyl-CoA / Carboxylate (RC00281)

[Enzymes]
- carboxylic acid---CoA ligase (GDP-forming) (EC 6.2.1.10)

[Cross-references]
- RHEA: 10971
